Organism: Shigella flexneri

Member: Alanine racemase, biosynthetic, gene alr (SF4152), UniProt P0A6B5, EC 5.1.1.1
  L-alanine = D-alanine [RHEA:20249] PMID:11676496
  Cofactors: pyridoxal 5'-phosphate
Member: D-alanine--D-alanine ligase A, gene ddlA (SF0232), UniProt P0A6K0, EC 6.3.2.4
  2 D-alanine + ATP = D-alanyl-D-alanine + ADP + phosphate + H(+) [RHEA:11224]
  Cofactors: Mg(2+), Mn(2+)
  Location: Cytoplasm
Member: D-alanine--D-alanine ligase B, gene ddlB (SF0089), UniProt Q83MF7, EC 6.3.2.4
  2 D-alanine + ATP = D-alanyl-D-alanine + ADP + phosphate + H(+) [RHEA:11224]
  Cofactors: Mg(2+), Mn(2+)
  Location: Cytoplasm
  Function: Cell wall formation.
  Evidence for the pathway: by sequence model
Member: Phospho-N-acetylmuramoyl-pentapeptide-transferase, gene mraY (SF0084), UniProt P0A6W4, EC 2.7.8.13
  UDP-N-acetyl-alpha-D-muramoyl-L-alanyl-gamma-D-glutamyl-meso-2,6-diaminopimeloyl-D-alanyl-D-alanine + di-trans,octa-cis-undecaprenyl phosphate = di-trans,octa-cis-undecaprenyl diphospho-N-acetyl-alpha-D-muramoyl-L-alanyl-D-glutamyl-meso-2,6-diaminopimeloyl-D-alanyl-D-alanine + UMP [RHEA:28386]
  Cofactors: Mg(2+)
  Location: Cell inner membrane; Multi-pass membrane protein
  Function: Catalyzes the initial step of the lipid cycle reactions in the biosynthesis of the cell wall peptidoglycan: transfers peptidoglycan precursor phospho-MurNAc-pentapeptide from UDP-MurNAc-pentapeptide onto the lipid carrier undecaprenyl phosphate, yielding undecaprenyl-pyrophosphoryl-MurNAc-pentapeptide, known as lipid I.
  Evidence for the pathway: by sequence model
Member: Peptidoglycan glycosyltransferase MrdB, gene mrdB (SF0647), UniProt P0ABG9, EC 2.4.99.28
  [GlcNAc-(1->4)-Mur2Ac(oyl-L-Ala-gamma-D-Glu-L-Lys-D-Ala-D-Ala)](n)-di-trans,octa-cis-undecaprenyl diphosphate + beta-D-GlcNAc-(1->4)-Mur2Ac(oyl-L-Ala-gamma-D-Glu-L-Lys-D-Ala-D-Ala)-di-trans,octa-cis-undecaprenyl diphosphate = [GlcNAc-(1->4)-Mur2Ac(oyl-L-Ala-gamma-D-Glu-L-Lys-D-Ala-D-Ala)](n+1)-di-trans,octa-cis-undecaprenyl diphosphate + di-trans,octa-cis-undecaprenyl diphosphate + H(+) [RHEA:23708]
  Location: Cell inner membrane; Multi-pass membrane protein
  Evidence for the pathway: by sequence model
Member: UDP-N-acetylglucosamine 1-carboxyvinyltransferase, gene murA (SF3229), UniProt P0A751, EC 2.5.1.7
  phosphoenolpyruvate + UDP-N-acetyl-alpha-D-glucosamine = UDP-N-acetyl-3-O-(1-carboxyvinyl)-alpha-D-glucosamine + phosphate [RHEA:18681]
  Location: Cytoplasm
  Function: Cell wall formation. Adds enolpyruvyl to UDP-N-acetylglucosamine.
  Evidence for the pathway: by sequence model
Member: UDP-N-acetylenolpyruvoylglucosamine reductase, gene murB (SF4050), UniProt Q83PC7, EC 1.3.1.98
  UDP-N-acetyl-alpha-D-muramate + NADP(+) = UDP-N-acetyl-3-O-(1-carboxyvinyl)-alpha-D-glucosamine + NADPH + H(+) [RHEA:12248]
  Cofactors: FAD
  Location: Cytoplasm
  Evidence for the pathway: by sequence model
Member: UDP-N-acetylmuramate--L-alanine ligase, gene murC (SF0088), UniProt Q83MF8, EC 6.3.2.8
  UDP-N-acetyl-alpha-D-muramate + L-alanine + ATP = UDP-N-acetyl-alpha-D-muramoyl-L-alanine + ADP + phosphate + H(+) [RHEA:23372]
  Location: Cytoplasm
  Evidence for the pathway: by sequence model
Member: UDP-N-acetylmuramoylalanine--D-glutamate ligase, gene murD (SF0085), UniProt Q83MF9, EC 6.3.2.9
  UDP-N-acetyl-alpha-D-muramoyl-L-alanine + D-glutamate + ATP = UDP-N-acetyl-alpha-D-muramoyl-L-alanyl-D-glutamate + ADP + phosphate + H(+) [RHEA:16429]
  Location: Cytoplasm
  Evidence for the pathway: by sequence model
Member: UDP-N-acetylmuramoyl-L-alanyl-D-glutamate--2,6-diaminopimelate ligase, gene murE (SF0082), UniProt Q83MG0, EC 6.3.2.13
  UDP-N-acetyl-alpha-D-muramoyl-L-alanyl-D-glutamate + meso-2,6-diaminopimelate + ATP = UDP-N-acetyl-alpha-D-muramoyl-L-alanyl-gamma-D-glutamyl-meso-2,6-diaminopimelate + ADP + phosphate + H(+) [RHEA:23676]
  Cofactors: Mg(2+)
  Location: Cytoplasm
  Evidence for the pathway: by sequence model
Member: UDP-N-acetylglucosamine--N-acetylmuramyl-(pentapeptide) pyrophosphoryl-undecaprenol N-acetylglucosamine transferase, gene murG (SF0087), UniProt Q83MN4, EC 2.4.1.227
  di-trans,octa-cis-undecaprenyl diphospho-N-acetyl-alpha-D-muramoyl-L-alanyl-D-glutamyl-meso-2,6-diaminopimeloyl-D-alanyl-D-alanine + UDP-N-acetyl-alpha-D-glucosamine = di-trans,octa-cis-undecaprenyl diphospho-[N-acetyl-alpha-D-glucosaminyl-(1->4)]-N-acetyl-alpha-D-muramoyl-L-alanyl-D-glutamyl-meso-2,6-diaminopimeloyl-D-alanyl-D-alanine + UDP + H(+) [RHEA:31227]
  Location: Cell inner membrane; Peripheral membrane protein; Cytoplasmic side
  Evidence for the pathway: by sequence model
Member: Glutamate racemase, gene murI (SF4049), UniProt P63634, EC 5.1.1.3
  L-glutamate = D-glutamate [RHEA:12813]
  Function: Provides the (R)-glutamate required for cell wall biosynthesis.
  Evidence for the pathway: by sequence model
Member: Peptidoglycan editing factor PgeF, gene pgeF (SF2654), UniProt A0A384KG77, EC 3.5.-.-
  Cofactors: Cu(2+), Zn(2+)
  Location: Cytoplasm
  Function: Proofreading amidase that contributes to the maintenance of cell wall composition and integrity (By similarity). It prevents the mis-incorporation of both L-serine and glycine containing precursors into the peptidoglycan (PG) sacculi (By similarity). Acts by hydrolyzing UDP-N-acetylmuramoyl-L-serine (UDP-MurNAc-L-Ser) to release L-serine and UDP-N-acetylmuramoyl-glycine (UDP-MurNAc-Gly) to release glycine, thereby preventing the mis-incorporation of these amino acids into the PG and ensuring that only the correct PG precursor, UDP-MurNAc-L-Ala, is incorporated (By similarity).
  Evidence for the pathway: by similarity

Pathway: peptidoglycan biosynthesis (cell wall biogenesis) in Shigella flexneri.
